# Platycodin C
KEGG compound C17487

[Properties]
- Formula: C59H94O29
- Exact mass: 1266.5881
- Mol weight: 1267.36

[Classification]
- Phytochemical compounds > Terpenoids > Triterpenoids (C30) > Dammarenes

[Cross-references]
- PubChem: 96023833
- ChEBI: 70437
- NIKKAJI: J936.353J
